Reaction: H(+) (MNXM1) [side 1] + L-alanyl-D-glutamate (MNXM3630) [side 1] + ADP (MNXM40333) [side 1] + phosphate (MNXM9) [side 1] = L-alanyl-D-glutamate (MNXM3630) [side 2] + ATP (MNXM3) [side 1] + H2O (WATER) [side 1]
Mass and charge balanced. Transport between compartments.

The same reaction in each source database:
- ModelSEED: H2O [inside] + ATP [inside] + L-alanine-D-glutamate [outside] = ADP [inside] + Phosphate [inside] + H+ [inside] + L-alanine-D-glutamate [inside]

Names: oligopeptide-transporting ATPase; 3.6.3.23-RXN.ce.metaexp.CPD0-2190_CPD0-2190; ATP phosphohydrolase (oligopeptide-importing); oligopeptide permease
EC numbers: 3.6.3.23 (Transferred entry: 7.4.2.6)
Source identifiers: ModelSEED rxn18657
MetaNetX MNXR174969
